OptFlux repository model iFap484: Galactitol/Exchange
Organism: Faecalibacterium prausnitzii
1 reaction.

1. Galactitol transport via diffusion (extracellular to periplasm)
   Galactitol_C6H14O6 [boundary] ⇌ Galactitol_C6H14O6 [extraorganism]